PM20D2
Organism: Homo sapiens
Identifier: Q8IYS1
Protein name: Xaa-Arg dipeptidase

Regulation collected from pathway and interaction resources:
1. AR (Androgen receptor) regulates transcription of PM20D2 [HTRIdb; PMID 20610535]
2. FOXP3 (Forkhead box protein P3) regulates transcription of PM20D2 [HTRIdb; PMID 20554955]

Intercellular roles and location: intracellular